MNXR156020: Oxidation of pravastatin to desacyl pravastatin in hepatocytes

Reaction: Desacyl dehydro-pravastatin + 5 S-adenosyl-L-methionine + NADP(+) + 2 H2O = 5 S-adenosyl-L-homocysteine + pravastatin sodium + NADPH
Not balanced or not checked.
Compounds:
- Desacyl dehydro-pravastatin (MNXM1092922; biggM:dspvs)
- S-adenosyl-L-methionine (MNXM1363767; chebi:59789), C15H23N6O5S, charge 1, SMILES C[S+](CC[C@H]([NH3+])C(=O)[O-])C[C@H]1O[C@@H](N2C=NC3=C2N=CN=C3N)[C@H](O)[C@@H]1O
- NADP(+) (MNXM5; chebi:58349), C21H25N7O17P3, charge -3, SMILES NC(=O)C1=CC=C[N+]([C@@H]2O[C@H](COP(=O)([O-])OP(=O)([O-])OC[C@H]3O[C@@H](N4C=NC5=C4N=CN=C5N)[C@H](OP(=O)([O-])[O-])[C@@H]3O)[C@@H](O)[C@H]2O)=C1
- H2O (WATER; mnx:WATER), H2O, charge 0, SMILES [H]O[H]
- S-adenosyl-L-homocysteine (MNXM1102167; chebi:57856), C14H20N6O5S, charge 0, SMILES NC1=NC=NC2=C1N=CN2[C@@H]1O[C@H](CSCC[C@H]([NH3+])C(=O)[O-])[C@@H](O)[C@H]1O
- pravastatin sodium (MNXM160467; chebi:8361), C23H35NaO7, charge 0, SMILES CC[C@H](C)C(=O)O[C@H]1C[C@H](O)C=C2C=C[C@H](C)[C@H](CC[C@@H](O)C[C@@H](O)CC(=O)[O-])[C@H]21.[Na+]
- NADPH (MNXM738702; chebi:57783), C21H26N7O17P3, charge -4, SMILES NC(=O)C1=CN([C@@H]2O[C@H](COP(=O)([O-])OP(=O)([O-])OC[C@H]3O[C@@H](N4C=NC5=C4N=CN=C5N)[C@H](OP(=O)([O-])[O-])[C@@H]3O)[C@@H](O)[C@H]2O)C=CC1

The same reaction in each source database:
- BiGG DSPVShc (Oxidation of pravastatin to desacyl pravastatin in hepatocytes): 2 H2O H2O + Nicotinamide adenine dinucleotide phosphate + 5 S-Adenosyl-L-methionine + Desacyl dehydro-pravastatin = 6 H+ + Nicotinamide adenine dinucleotide phosphate - reduced + 5 S-Adenosyl-L-homocysteine + Pravastatin
